Regulon: Atu2740 regulon
Organism: Agrobacterium tumefaciens str. C58 (Cereon)
Source: RegPrecise 3
Regulator type: Transcription factor
Size: 9 genes in 3 operons
Method: comparative genomics reconstruction; positions are relative to the first gene's start codon
Biological process: Sugar utilization
Regulator family: GntR/Others
Regulator locus tag: Atu2740
Regulog: Atu2740 - Rhizobiales

Regulated operons:
Operon Atu2738-Atu2737-Atu2736
  Site: GTTATCAGACAAC at -94 (score 4.9)
  Atu2738: Nucleoside-diphosphate-sugar epimerases
  Atu2737: 3-hydroxyisobutyrate dehydrogenase and related beta-hydroxyacid dehydrogenases
  Atu2736: Dihydroxyacid dehydratase/phosphogluconate dehydratase
Operon Atu2739-Atu2740
  Site: GTTGTCTGATAAC at -112 (score 4.9)
  Atu2739: putative D-2-hydroxyglutarate dehydrogenase
  Atu2740: Transcriptional regulator, GntR family
Operon Atu2741-Atu2742-Atu2743-Atu2744
  Site: GTTGTCAGACATC at -66 (score 5.6)
  Atu2741: Fumarylacetoacetate (FAA) hydrolase family protein
  Atu2742: TRAP-type C4-dicarboxylate transport system, small permease component
  Atu2743: TRAP-type C4-dicarboxylate transport system, large permease component
  Atu2744: TRAP-type C4-dicarboxylate transport system, periplasmic component
